Atropine
Danio rerio, Comparative Toxicogenomics Database, MeSH D001285

Interactions in context:
- Atropine binds to and results in decreased activity of CHRM2A protein (PMID 12411408)
- Atropine inhibits the reaction [Methyl Parathion results in decreased expression of CKBB mRNA] (PMID 20826231)
- Atropine inhibits the reaction [Methyl Parathion results in decreased expression of DPYSL3 mRNA] (PMID 20826231)
- Atropine inhibits the reaction [Methyl Parathion results in decreased expression of DPYSL3 protein] (PMID 20826231)
- Atropine inhibits the reaction [Methyl Parathion results in decreased expression of GFAP mRNA] (PMID 20826231)
- Atropine inhibits the reaction [Methyl Parathion results in increased expression of HNRNPDL mRNA] (PMID 20826231)
- Atropine inhibits the reaction [Methyl Parathion results in decreased expression of TUBB5 protein] (PMID 20826231)

Effects on cell and tissue processes:
- Atropine inhibits the reaction [O,O-diethyl O-3,5,6-trichloro-2-pyridyl phosphate results in increased head development], in Head (PMID 27655295)
